MNXR151888: 2,4-dihydroxyhept-2-enedioate hydro-lyase

Reaction: 2,4-Dihydroxy-2-heptenedioic acid (MNXM1371233) = 2-hydroxyhepta-2,4-dienedioic acid (MNXM727971) + H2O (WATER)
Mass and charge balanced.
Compounds:
- 2,4-Dihydroxy-2-heptenedioic acid (MNXM1371233; chebi:165377), C7H10O6, charge 0, SMILES O=C(O)CCC(O)/C=C(\O)C(=O)O
- 2-hydroxyhepta-2,4-dienedioic acid (MNXM727971; chebi:1162), C7H8O5, charge 0, SMILES O=C(O)C/C=C/C=C(\O)C(=O)O
- H2O (WATER; mnx:WATER), H2O, charge 0, SMILES [H]O[H]
EC numbers: 4.2.1.-

The same reaction in each source database:
- KEGG R06897 (2,4-dihydroxyhept-2-enedioate hydro-lyase): 2-Hydroxyhepta-2,4-dienedioate + H2O <=> 2,4-Dihydroxyhept-2-enedioate
